CHRM3-CHRM5 complex
Homo sapiens, CORUM

The existence of specific M3 and M5 muscarinic receptors oligomers might have relevance in lymphocytic cholinergic function since both T- and B-cells naturally express high levels of these two receptor subtypes. The study demonstrated that M3 and M5 muscarinic receptors could form constitutive homo- and heterodimers in transiently transfected HEK-293T cells. This receptor-receptor interaction was unaltered by carbachol treatment but it was affected by the expression of a peptide corresponding to a portion of the third intracellular loop of the M5 muscarinic receptor. The same peptide was able to abrogate the carbachol-induced mitogen-activated protein kinase phosphorylation and the carbachol-enhanced PHA-induced IL-2 production in derived lymphocytic T cells (PMID: 20398705).

Functions: G protein-coupled receptor signaling pathway; G protein-coupled acetylcholine receptor signaling pathway; calcium-mediated signaling; regulation of ERK1 and ERK2 cascade
Cell line: HEK-293T cells; Molt-3 cells
Purification: bioluminescence resonance energy transfer; coimmunoprecipitation
Reference: PMID 20398705

Subunits (2):
- CHRM3 (cholinergic receptor muscarinic 3): Muscarinic acetylcholine receptor M3
- CHRM5 (cholinergic receptor muscarinic 5): Muscarinic acetylcholine receptor M5
